MNXR180556: JM_Cre_623

Reaction: L-valine [side 1] + ATP [side 1] = L-valine [side 2] + ADP [side 1]
Not balanced or not checked. Transport between compartments.

The same reaction in each source database:
- ModelSEED rxn34104 (JM_Cre_623): ATP [inside] + Valine [inside] = ADP [inside] + Valine [outside]
